A biochemical reaction

[Equation]
S-Adenosyl-L-methionine + (S)-Tetrahydroprotoberberine <=> S-Adenosyl-L-homocysteine + (S)-cis-N-Methyl-7,8,13,14-tetrahydroprotoberberine

[Compounds]
  S-Adenosyl-L-methionine (C00019, C15H22N6O5S)
  S-Adenosyl-L-homocysteine (C00021, C14H20N6O5S)
  (S)-cis-N-Methyl-7,8,13,14-tetrahydroprotoberberine (C05318, C18H20N)
  (S)-Tetrahydroprotoberberine (C22684, C17H17N)

[Substrate-product pairs]
  S-Adenosyl-L-methionine / S-Adenosyl-L-homocysteine (RC00003)
  (S)-cis-N-Methyl-7,8,13,14-tetrahydroprotoberberine / (S)-Tetrahydroprotoberberine (RC01197)

This reaction is S-adenosyl-L-methionine:(S)-7,8,13,14-tetrahydroprotoberberine cis-N-methyltransferase.
KEGG reaction R04716

[Enzymes]
  (S)-tetrahydroprotoberberine N-methyltransferase (EC 2.1.1.122)
